1-deoxy-D-xylulose 5-phosphate biosynthesis in Rippkaea orientalis (strain PCC 8801 / RF-1) (Cyanothece sp. (strain PCC 8801))

Class: Metabolic intermediate biosynthesis

Sub-pathway: 1-deoxy-D-xylulose 5-phosphate from D-glyceraldehyde 3-phosphate and pyruvate
Step 1 of 1: 1-deoxy-D-xylulose-5-phosphate synthase, gene dxs (PCC8801_0471), UniProt B7JVJ6, EC 2.2.1.7
  D-glyceraldehyde 3-phosphate + pyruvate + H(+) = 1-deoxy-D-xylulose 5-phosphate + CO2 [RHEA:12605]
  Cofactors: Mg(2+), thiamine diphosphate
  Function: Catalyzes the acyloin condensation reaction between C atoms 2 and 3 of pyruvate and glyceraldehyde 3-phosphate to yield 1-deoxy-D-xylulose-5-phosphate (DXP).
  Evidence for the pathway: by sequence model
